Cenph (MGI:MGI:1349448)
GO-CAM causal activity model. Organism: Mus musculus.

Annotated activities:
- Cenph acts causally upstream of or within chromosome segregation [PMID 11500386]
- Cenph acts causally upstream of or within mitotic cell cycle [PMID 11500386]
Other statements:
- Cenph (located in kinetochore) [PMID 11500386]